microRNA: hsa-miR-4804-5p
Species: Homo sapiens
Database: miRTarBase
Content: experimentally tested microRNA to target interactions; genes are those of the organism named

Weak evidence from HITS-CLIP, PMID 23313552 (3):
- TACO1 (translational activator of cytochrome c oxidase I)
- TNFRSF13C (TNF receptor superfamily member 13C)
- LIFR (LIF receptor subunit alpha)

Weak evidence from PAR-CLIP, PMID 20371350 (3):
LRRC8A, OPRD1, MEIS3P1

Weak evidence from PAR-CLIP, PMID 22012620 (1):
- SELENOS (selenoprotein S)

Weak evidence from PAR-CLIP, PMID 22100165 (1):
FCAMR

Weak evidence from PAR-CLIP, PMID 22291592 (1):
DESI1

Weak evidence from PAR-CLIP, PMID 23592263 (1):
TNPO2

Weak evidence from PAR-CLIP, PMID 24398324 (1):
- USH1G (USH1 protein network component sans)

Weak evidence from PAR-CLIP, PMID 26701625 (4):
BCL2L1, FSCN1, PTPA, ZSCAN25
